SMIM29 (Homo sapiens): relations recorded in Comparative Toxicogenomics Database

SMIM29 is affected by 2-palmitoylglycerol [PMID 37199045]; N(alpha)-methyl-L-tryptophan [PMID 31054353]; N-Nitrosopyrrolidine [PMID 32234424]; Yessotoxin [PMID 30679557]; acrylamide [PMID 32763439]; all-trans-retinoic acid [PMID 23724009]; benzo[a]pyrene [PMID 32234424]; bisphenol A [PMID 25181051, 27685785]; copper(II) sulfate [PMID 19549813]; cyclosporin A [PMID 20106945, 25562108]; doxorubicin [PMID 29803840]; flame retardant [PMID 27219277]; hydrogen peroxide [PMID 20044591]; menadione [PMID 20044591]; paracetamol [PMID 21420995, 26690555, 29067470]; quercetin [PMID 21632981]; sunitinib [PMID 31533062]; torkinib [PMID 30679557]; tris(2-butoxyethyl) phosphate [PMID 29024780]; urethane [PMID 28818685].